An enzyme

Name of this enzyme: Transferred to 1.14.14.139
EC 1.14.13.95
Class: Oxidoreductases > Acting on paired donors, with incorporation or reduction of molecular oxygen > With NADH or NADPH as one donor, and incorporation of one atom of oxygen into the other donor

Comment:
- Transferred entry: 7alpha-hydroxycholest-4-en-3-one 12alpha-hydroxylase. Now included with EC 1.14.14.139, 5beta-cholestane-3alpha,7alpha-diol 12alpha-hydroxylase

History:
- EC 1.14.13.95 created 2005, deleted 2015
